Relations of Homo sapiens CCDC102B in Comparative Toxicogenomics Database, through Pathway Commons
This database curates links between chemicals and genes. Its gene-to-gene pairs are inferred by rule, often only because both genes are linked to the same chemical, so the cited papers may not show a direct effect.

CCDC102B has its expression controlled by NOG [PMID 27188386]; TGFB1 [PMID 30165855].
CCDC102B is affected by (+)-catechin [PMID 24763279]; 17beta-estradiol [PMID 30165855]; Arsenic Trioxide [PMID 15761015]; CGP 52608 [PMID 28238834]; Zinc deficiency [PMID 16870260]; benzo[a]pyrene [PMID 27901495]; bis(2-ethylhexyl) phthalate [PMID 31163220]; bisphenol A [PMID 31601247]; dorsomorphin [PMID 27188386]; doxorubicin [PMID 29803840]; fulvestrant [PMID 31601247]; methylmercury chloride [PMID 28001369]; nickel atom [PMID 25583101]; progesterone [PMID 20864642, 21795739]; silicon dioxide [PMID 23806026]; valproic acid [PMID 23179753, 24383497, 26272509, 27188386]; zinc dichloride [PMID 16870260].
CCDC102B is in a complex with RORA.